MNXR114197: reaction in the MetaNetX namespace

Reaction: Tabtoxin biosynthesis intermediate 1 = Tabtoxin biosynthesis intermediate 2
Not balanced or not checked.
Compounds:
- Tabtoxin biosynthesis intermediate 1 (MNXM148117; keggC:C20911), C10H13NO8, charge 0, SMILES CC(=O)N[C@@H](CCC(C(=O)O)C(=O)C(=O)O)C(=O)O
- Tabtoxin biosynthesis intermediate 2 (MNXM148118; chebi:138810), C10H16N2O7, charge 0, SMILES CC(=O)N[C@@H](CCC(C(=O)O)C(N)C(=O)O)C(=O)O

The same reaction in each source database:
- KEGG R10885: C20911 <=> C20912
